MNXR117615: reaction in the MetaNetX namespace

Reaction: malonyl-CoA (MNXM1106093) + an S-alkyl-L-cysteine (MNXM726956) = an N-malonyl-L-cysteine-S-conjugate (MNXM19711) + CoA (MNXM727276)
Not balanced or not checked.
Compounds:
- malonyl-CoA (MNXM1106093; chebi:57384), C24H33N7O19P3S, charge -5, SMILES CC(C)(COP(=O)([O-])OP(=O)([O-])OC[C@H]1O[C@@H](N2C=NC3=C2N=CN=C3N)[C@H](O)[C@@H]1OP(=O)([O-])[O-])[C@@H](O)C(=O)NCCC(=O)NCCSC(=O)CC(=O)[O-]
- an S-alkyl-L-cysteine (MNXM726956; metacycM:S-Alkyl-L-Cysteines), C3H6NO2S*, charge 0, SMILES [*]SC[C@H]([NH3+])C(=O)[O-]
- an N-malonyl-L-cysteine-S-conjugate (MNXM19711; metacycM:N-Malonyl-L-Cysteine-S-Conjugate), C6H6NO5S*, charge -2, SMILES [*]SC[C@H](NC(=O)CC(=O)[O-])C(=O)[O-]
- CoA (MNXM727276; chebi:57287), C21H32N7O16P3S, charge -4, SMILES CC(C)(COP(=O)([O-])OP(=O)([O-])OC[C@H]1O[C@@H](N2C=NC3=C2N=CN=C3N)[C@H](O)[C@@H]1OP(=O)([O-])[O-])[C@@H](O)C(=O)NCCC(=O)NCCS
EC numbers: 2.3.1

The same reaction in each source database:
- MetaCyc RXN-12534: an L-cysteine-S-conjugate + malonyl-CoA => an N-malonyl-L-cysteine-S-conjugate + coenzyme A + H+
